Type: small molecule
Organism: Homo sapiens

Curated causal relations that act on it:
1. AARS1 (Alanine--tRNA ligase, cytoplasmic) up-regulates the quantity of [this small molecule] by chemical modification.
  Evidence (PMID 32314272; Homo sapiens): Alanyl-tRNA synthetase 1 (AARS1) gene encodes a ubiquitously expressed class II enzyme that catalyzes the attachment of alanine to the cognate tRNA. AARS1 mutations are frequently responsible for autosomal dominant Charcot-Marie-Tooth disease type 2N (CMT2N).
2. alanine (small molecule) up-regulates the quantity of [this small molecule] as its precursor.
  Evidence (PMID 32314272; Homo sapiens): Alanyl-tRNA synthetase 1 (AARS1) gene encodes a ubiquitously expressed class II enzyme that catalyzes the attachment of alanine to the cognate tRNA. AARS1 mutations are frequently responsible for autosomal dominant Charcot-Marie-Tooth disease type 2N (CMT2N).
3. tRNA(Ala) (small molecule) up-regulates the quantity of [this small molecule] as its precursor.
  Evidence (PMID 32314272; Homo sapiens): Alanyl-tRNA synthetase 1 (AARS1) gene encodes a ubiquitously expressed class II enzyme that catalyzes the attachment of alanine to the cognate tRNA. AARS1 mutations are frequently responsible for autosomal dominant Charcot-Marie-Tooth disease type 2N (CMT2N).
4. EEF1A1 (Elongation factor 1-alpha 1) up-regulates [this small molecule] by relocalization.
  Evidence (PMID 23699257; Homo sapiens): During protein synthesis, eEF1A binds to and delivers aminoacylated tRNAs (aa-tRNAs) to the elongating ribosome (Fig. 1). GTP bound to eEF1A is hydrolyzed upon codon-anticodon match between an aa-tRNA in the A site of the ribosome and mRNA bound to the ribosome.
5. EEF1A1P5 (Putative elongation factor 1-alpha-like 3) up-regulates [this small molecule] by relocalization.
  Evidence (PMID 23699257; Homo sapiens): During protein synthesis, eEF1A binds to and delivers aminoacylated tRNAs (aa-tRNAs) to the elongating ribosome (Fig. 1). GTP bound to eEF1A is hydrolyzed upon codon-anticodon match between an aa-tRNA in the A site of the ribosome and mRNA bound to the ribosome.
6. EEF1A2 (Elongation factor 1-alpha 2) up-regulates [this small molecule] by relocalization.
  Evidence (PMID 23699257; Homo sapiens): During protein synthesis, eEF1A binds to and delivers aminoacylated tRNAs (aa-tRNAs) to the elongating ribosome (Fig. 1). GTP bound to eEF1A is hydrolyzed upon codon-anticodon match between an aa-tRNA in the A site of the ribosome and mRNA bound to the ribosome.

Regulated entity: Ala-tRNA(Ala)
Identifier: CHEBI:17732